Sco-GEM: Cysteine Metabolism
Organism: Streptomyces coelicolor A3(2)
10 reactions and 23 genes.
The model file names no subsystems; reactions are grouped by the subsystem or pathway that their identifiers have in BiGG, VMH, KEGG or MetaCyc, so a group may be only a fragment of its pathway.

reaction | equation | compartment | EC | gene rule | PMID
L-cysteate aminotransferase | L-cysteate + 2-Oxoglutarate <-> 3-sulfopyruvate + L-Glutamate | cytoplasm | 2.6.1.1 | SCO4645 or G_SCO5941 [SCO5941] | -
alanyl aminopeptidase (cys-gly) | Cys-Gly + H2O <-> L-Cysteine + Glycine | cytoplasm | 3.4.11.1, 3.4.11.2 | SCO2179 or SC7H2.32c [SCO2018] or SC8E4A.05 [SCO2635] or SCO2643 | -
Cysteine Desulfhydrase | L-Cysteine + H2O -> Hydrogen sulfide + Ammonium + Pyruvate | cytoplasm | 4.4.1.8, 4.4.1.1 | malY [SCO0435] or 3SC5B7.09c [SCO0731] or SCO3920 | -
cysteine synthase | O-Acetyl-L-serine + Hydrogen sulfide -> Acetate + L-Cysteine + H+ | cytoplasm | 2.5.1.47 | 2SCG2.05 [SCO0992] or SCG20A.08c [SCO1028] or SCE19A.10c [SCO2910] | -
3-mercaptopyruvate:cyanide sulfurtransferase | Hydrogen cyanide + Mercaptopyruvate -> Pyruvate + Thiocyanate | cytoplasm | 2.8.1.2 | SCO4164 or SCO5854 | -
Sulfate adenyltransferase | ATP + GTP + H2O + Sulfate -> Adenosine 5'-phosphosulfate + GDP + Phosphate + Diphosphate | cytoplasm | 2.7.7.4 | SCO6097 and SCO6098 | -
adenylyl-sulfate kinase | Adenosine 5'-phosphosulfate + ATP -> ADP + H+ + 3'-Phosphoadenylyl sulfate | cytoplasm | 2.7.1.25 | SCO6099 | -
phosphoadenylyl-sulfate reductase (thioredoxin) | 3'-Phosphoadenylyl sulfate + Reduced thioredoxin -> 2 H+ + Adenosine 3',5'-bisphosphate + Sulfite + Oxidized thioredoxin | cytoplasm | 1.8.4.8 | SCO6100 and (SCO0885 or SCO3889 or SCO5419 or SCO5438) | -
3',5'-bisphosphate nucleotidase | H2O + Adenosine 3',5'-bisphosphate <-> AMP + Phosphate | cytoplasm | 3.1.3.97 | SCO5161 | -
Serine O-acetyltransferase | Acetyl-CoA + L-Serine <-> O-Acetyl-L-serine + CoA | cytoplasm | 2.3.1.30 | - | -

Genes: SCO4645, G_SCO5941, SCO6099, SCO2179, SC7H2.32c, SC8E4A.05, SCO2643, SCO5161, malY, 3SC5B7.09c, SCO3920, 2SCG2.05, SCG20A.08c, SCE19A.10c, SCO4164, SCO5854, SCO6100, SCO0885, SCO3889, SCO5419, SCO5438, SCO6097, SCO6098